Relations of Homo sapiens PDP1 in PhosphoSitePlus, through Pathway Commons

PDP1 has its phosphorylation controlled by EGFR [PMID 24486017, 24962578]; FGFR1 [PMID 24486017, 24962578].